UBE2F (ubiquitin-conjugating enzyme E2F (putative))
Signalling relations curated in SPIKE. Organism: Homo sapiens.

- Member of: E2Fs/E2Fs inhibitors (family)
- Interacts with: PRAME (Y2H) [PMID 19549727]; WDR77 (Y2H) [PMID 19549727]; UBA3 (Y2H) [PMID 19549727]; STAT1 (Y2H) [PMID 17145710]